Reactions recorded in BMDB (Bos taurus)

DG(14:1(9Z)/18:1(9Z)/0:0) + Erucoyl-CoA => TG(14:1(9Z)/18:1(9Z)/22:1(13Z)) + Coenzyme A; enzyme: diacylglycerol o-acyltransferase 1
DG(14:1(9Z)/18:1(9Z)/0:0) + Clupanodonyl CoA => TG(14:1(9Z)/18:1(9Z)/22:5(7Z,10Z,13Z,16Z,19Z)) + Coenzyme A; enzyme: diacylglycerol o-acyltransferase 1
DG(14:1(9Z)/18:2(9Z,12Z)/0:0) + Gamma-linolenoyl-CoA => TG(14:1(9Z)/18:2(9Z,12Z)/18:3(6Z,9Z,12Z)) + Coenzyme A; enzyme: diacylglycerol o-acyltransferase 1
DG(14:1(9Z)/18:2(9Z,12Z)/0:0) + Eicosanoyl-CoA => TG(14:1(9Z)/18:2(9Z,12Z)/20:0)[iso6] + Coenzyme A; enzyme: diacylglycerol o-acyltransferase 1
DG(14:1(9Z)/18:2(9Z,12Z)/0:0) + Gondoyl-CoA => TG(14:1(9Z)/18:2(9Z,12Z)/20:1(11Z))[iso6] + Coenzyme A; enzyme: diacylglycerol o-acyltransferase 1
DG(14:1(9Z)/18:2(9Z,12Z)/0:0) + 5Z,8Z,11Z,14Z-eicosatetraenonyl-CoA => TG(14:1(9Z)/18:2(9Z,12Z)/20:4(5Z,8Z,11Z,14Z)) + Coenzyme A; enzyme: diacylglycerol o-acyltransferase 1
DG(14:1(9Z)/18:2(9Z,12Z)/0:0) + Docosanoyl-CoA => TG(14:1(9Z)/18:2(9Z,12Z)/22:0)[iso6] + Coenzyme A; enzyme: diacylglycerol o-acyltransferase 1
DG(14:1(9Z)/18:2(9Z,12Z)/0:0) + Erucoyl-CoA => TG(14:1(9Z)/18:2(9Z,12Z)/22:1(13Z)) + Coenzyme A; enzyme: diacylglycerol o-acyltransferase 1
DG(14:1(9Z)/18:2(9Z,12Z)/0:0) + Clupanodonyl CoA => TG(14:1(9Z)/18:2(9Z,12Z)/22:5(7Z,10Z,13Z,16Z,19Z)) + Coenzyme A; enzyme: diacylglycerol o-acyltransferase 1
DG(14:1(9Z)/18:3(6Z,9Z,12Z)/0:0) + Gamma-linolenoyl-CoA => TG(14:1(9Z)/18:3(6Z,9Z,12Z)/18:3(6Z,9Z,12Z)) + Coenzyme A; enzyme: diacylglycerol o-acyltransferase 1
DG(14:1(9Z)/18:3(6Z,9Z,12Z)/0:0) + Eicosanoyl-CoA => TG(14:1(9Z)/18:3(6Z,9Z,12Z)/20:0)[iso6] + Coenzyme A; enzyme: diacylglycerol o-acyltransferase 1
DG(14:1(9Z)/18:3(6Z,9Z,12Z)/0:0) + Gondoyl-CoA => TG(14:1(9Z)/18:3(6Z,9Z,12Z)/20:1(11Z))[iso6] + Coenzyme A; enzyme: diacylglycerol o-acyltransferase 1
DG(14:1(9Z)/18:3(6Z,9Z,12Z)/0:0) + 5Z,8Z,11Z,14Z-eicosatetraenonyl-CoA => TG(14:1(9Z)/18:3(6Z,9Z,12Z)/20:4(5Z,8Z,11Z,14Z)) + Coenzyme A; enzyme: diacylglycerol o-acyltransferase 1
DG(14:1(9Z)/18:3(6Z,9Z,12Z)/0:0) + Docosanoyl-CoA => TG(14:1(9Z)/18:3(6Z,9Z,12Z)/22:0)[iso6] + Coenzyme A; enzyme: diacylglycerol o-acyltransferase 1
DG(14:1(9Z)/18:3(6Z,9Z,12Z)/0:0) + Erucoyl-CoA => TG(14:1(9Z)/18:3(6Z,9Z,12Z)/22:1(13Z)) + Coenzyme A; enzyme: diacylglycerol o-acyltransferase 1
DG(14:1(9Z)/18:3(6Z,9Z,12Z)/0:0) + Clupanodonyl CoA => TG(14:1(9Z)/18:3(6Z,9Z,12Z)/22:5(7Z,10Z,13Z,16Z,19Z)) + Coenzyme A; enzyme: diacylglycerol o-acyltransferase 1
DG(14:1(9Z)/18:3(9Z,12Z,15Z)/0:0) + Eicosanoyl-CoA => TG(14:1(9Z)/18:3(9Z,12Z,15Z)/20:0)[iso6] + Coenzyme A; enzyme: diacylglycerol o-acyltransferase 1
DG(14:1(9Z)/18:3(9Z,12Z,15Z)/0:0) + Gondoyl-CoA => TG(14:1(9Z)/18:3(9Z,12Z,15Z)/20:1(11Z))[iso6] + Coenzyme A; enzyme: diacylglycerol o-acyltransferase 1
DG(14:1(9Z)/18:3(9Z,12Z,15Z)/0:0) + 5Z,8Z,11Z,14Z-eicosatetraenonyl-CoA => TG(14:1(9Z)/18:3(9Z,12Z,15Z)/20:4(5Z,8Z,11Z,14Z)) + Coenzyme A; enzyme: diacylglycerol o-acyltransferase 1
DG(14:1(9Z)/18:3(9Z,12Z,15Z)/0:0) + Docosanoyl-CoA => TG(14:1(9Z)/18:3(9Z,12Z,15Z)/22:0)[iso6] + Coenzyme A; enzyme: diacylglycerol o-acyltransferase 1
DG(14:1(9Z)/18:3(9Z,12Z,15Z)/0:0) + Erucoyl-CoA => TG(14:1(9Z)/18:3(9Z,12Z,15Z)/22:1(13Z)) + Coenzyme A; enzyme: diacylglycerol o-acyltransferase 1
DG(14:1(9Z)/18:3(9Z,12Z,15Z)/0:0) + Clupanodonyl CoA => TG(14:1(9Z)/18:3(9Z,12Z,15Z)/22:5(7Z,10Z,13Z,16Z,19Z)) + Coenzyme A; enzyme: diacylglycerol o-acyltransferase 1
DG(14:1(9Z)/18:4(6Z,9Z,12Z,15Z)/0:0) + Eicosanoyl-CoA => TG(14:1(9Z)/18:4(6Z,9Z,12Z,15Z)/20:0)[iso6] + Coenzyme A; enzyme: diacylglycerol o-acyltransferase 1
DG(14:1(9Z)/18:4(6Z,9Z,12Z,15Z)/0:0) + Gondoyl-CoA => TG(14:1(9Z)/18:4(6Z,9Z,12Z,15Z)/20:1(11Z)) + Coenzyme A; enzyme: diacylglycerol o-acyltransferase 1
DG(14:1(9Z)/18:4(6Z,9Z,12Z,15Z)/0:0) + 5Z,8Z,11Z,14Z-eicosatetraenonyl-CoA => TG(14:1(9Z)/18:4(6Z,9Z,12Z,15Z)/20:4(5Z,8Z,11Z,14Z)) + Coenzyme A; enzyme: diacylglycerol o-acyltransferase 1
DG(14:1(9Z)/18:4(6Z,9Z,12Z,15Z)/0:0) + Docosanoyl-CoA => TG(14:1(9Z)/18:4(6Z,9Z,12Z,15Z)/22:0)[iso6] + Coenzyme A; enzyme: diacylglycerol o-acyltransferase 1
DG(14:1(9Z)/18:4(6Z,9Z,12Z,15Z)/0:0) + Erucoyl-CoA => TG(14:1(9Z)/18:4(6Z,9Z,12Z,15Z)/22:1(13Z)) + Coenzyme A; enzyme: diacylglycerol o-acyltransferase 1
DG(14:1(9Z)/18:4(6Z,9Z,12Z,15Z)/0:0) + Clupanodonyl CoA => TG(14:1(9Z)/18:4(6Z,9Z,12Z,15Z)/22:5(7Z,10Z,13Z,16Z,19Z)) + Coenzyme A; enzyme: diacylglycerol o-acyltransferase 1
DG(14:1(9Z)/20:0/0:0) + Gondoyl-CoA => TG(14:1(9Z)/20:0/20:1(11Z))[iso6] + Coenzyme A; enzyme: diacylglycerol o-acyltransferase 1
DG(14:1(9Z)/20:0/0:0) + 5Z,8Z,11Z,14Z-eicosatetraenonyl-CoA => TG(14:1(9Z)/20:0/20:4(5Z,8Z,11Z,14Z))[iso6] + Coenzyme A; enzyme: diacylglycerol o-acyltransferase 1
DG(14:1(9Z)/20:0/0:0) + Erucoyl-CoA => TG(14:1(9Z)/20:0/22:1(13Z)) + Coenzyme A; enzyme: diacylglycerol o-acyltransferase 1
DG(14:1(9Z)/20:0/0:0) + Clupanodonyl CoA => TG(14:1(9Z)/20:0/22:5(7Z,10Z,13Z,16Z,19Z))[iso6] + Coenzyme A; enzyme: diacylglycerol o-acyltransferase 1
DG(14:1(9Z)/20:1(11Z)/0:0) + Gondoyl-CoA => TG(14:1(9Z)/20:1(11Z)/20:1(11Z))[iso3] + Coenzyme A; enzyme: diacylglycerol o-acyltransferase 1
DG(14:1(9Z)/20:1(11Z)/0:0) + 5Z,8Z,11Z,14Z-eicosatetraenonyl-CoA => TG(14:1(9Z)/20:1(11Z)/20:4(5Z,8Z,11Z,14Z))[iso6] + Coenzyme A; enzyme: diacylglycerol o-acyltransferase 1
DG(14:1(9Z)/20:1(11Z)/0:0) + Erucoyl-CoA => TG(14:1(9Z)/20:1(11Z)/22:1(13Z)) + Coenzyme A; enzyme: diacylglycerol o-acyltransferase 1
DG(14:1(9Z)/20:1(11Z)/0:0) + Clupanodonyl CoA => TG(14:1(9Z)/20:1(11Z)/22:5(7Z,10Z,13Z,16Z,19Z)) + Coenzyme A; enzyme: diacylglycerol o-acyltransferase 1
DG(14:1(9Z)/20:2(11Z,14Z)/0:0) + 5Z,8Z,11Z,14Z-eicosatetraenonyl-CoA => TG(14:1(9Z)/20:2n6/20:4(5Z,8Z,11Z,14Z)) + Coenzyme A; enzyme: diacylglycerol o-acyltransferase 1
DG(14:1(9Z)/20:2(11Z,14Z)/0:0) + Erucoyl-CoA => TG(14:1(9Z)/20:2n6/22:1(13Z)) + Coenzyme A; enzyme: diacylglycerol o-acyltransferase 1
DG(14:1(9Z)/20:2(11Z,14Z)/0:0) + Clupanodonyl CoA => TG(14:1(9Z)/20:2n6/22:5(7Z,10Z,13Z,16Z,19Z)) + Coenzyme A; enzyme: diacylglycerol o-acyltransferase 1
DG(14:1(9Z)/20:3(5Z,8Z,11Z)/0:0) + 5Z,8Z,11Z,14Z-eicosatetraenonyl-CoA => TG(14:1(9Z)/20:3(5Z,8Z,11Z)/20:4(5Z,8Z,11Z,14Z)) + Coenzyme A; enzyme: diacylglycerol o-acyltransferase 1
DG(14:1(9Z)/20:3(5Z,8Z,11Z)/0:0) + Erucoyl-CoA => TG(14:1(9Z)/20:3(5Z,8Z,11Z)/22:1(13Z)) + Coenzyme A; enzyme: diacylglycerol o-acyltransferase 1
DG(14:1(9Z)/20:3(5Z,8Z,11Z)/0:0) + Clupanodonyl CoA => TG(14:1(9Z)/20:3(5Z,8Z,11Z)/22:5(7Z,10Z,13Z,16Z,19Z)) + Coenzyme A; enzyme: diacylglycerol o-acyltransferase 1
DG(14:1(9Z)/20:3(8Z,11Z,14Z)/0:0) + 5Z,8Z,11Z,14Z-eicosatetraenonyl-CoA => TG(14:1(9Z)/20:3n6/20:4(5Z,8Z,11Z,14Z)) + Coenzyme A; enzyme: diacylglycerol o-acyltransferase 1
DG(14:1(9Z)/20:3(8Z,11Z,14Z)/0:0) + Erucoyl-CoA => TG(14:1(9Z)/20:3n6/22:1(13Z)) + Coenzyme A; enzyme: diacylglycerol o-acyltransferase 1
DG(14:1(9Z)/20:3(8Z,11Z,14Z)/0:0) + Clupanodonyl CoA => TG(14:1(9Z)/20:3n6/22:5(7Z,10Z,13Z,16Z,19Z)) + Coenzyme A; enzyme: diacylglycerol o-acyltransferase 1
DG(14:1(9Z)/20:4(5Z,8Z,11Z,14Z)/0:0) + 5Z,8Z,11Z,14Z-eicosatetraenonyl-CoA => TG(14:1(9Z)/20:4(5Z,8Z,11Z,14Z)/20:4(5Z,8Z,11Z,14Z)) + Coenzyme A; enzyme: diacylglycerol o-acyltransferase 1
DG(14:1(9Z)/20:4(5Z,8Z,11Z,14Z)/0:0) + Erucoyl-CoA => TG(14:1(9Z)/20:4(5Z,8Z,11Z,14Z)/22:1(13Z)) + Coenzyme A; enzyme: diacylglycerol o-acyltransferase 1
DG(14:1(9Z)/20:4(5Z,8Z,11Z,14Z)/0:0) + Clupanodonyl CoA => TG(14:1(9Z)/20:4(5Z,8Z,11Z,14Z)/22:5(7Z,10Z,13Z,16Z,19Z)) + Coenzyme A; enzyme: diacylglycerol o-acyltransferase 1
DG(14:1(9Z)/20:4(8Z,11Z,14Z,17Z)/0:0) + Erucoyl-CoA => TG(14:1(9Z)/20:4(8Z,11Z,14Z,17Z)/22:1(13Z)) + Coenzyme A; enzyme: diacylglycerol o-acyltransferase 1
DG(14:1(9Z)/20:4(8Z,11Z,14Z,17Z)/0:0) + Clupanodonyl CoA => TG(14:1(9Z)/20:4(8Z,11Z,14Z,17Z)/22:5(7Z,10Z,13Z,16Z,19Z)) + Coenzyme A; enzyme: diacylglycerol o-acyltransferase 1
DG(14:1(9Z)/20:5(5Z,8Z,11Z,14Z,17Z)/0:0) + Docosanoyl-CoA => TG(14:1(9Z)/20:5(5Z,8Z,11Z,14Z,17Z)/22:0)[iso6] + Coenzyme A; enzyme: diacylglycerol o-acyltransferase 1
DG(14:1(9Z)/20:5(5Z,8Z,11Z,14Z,17Z)/0:0) + Erucoyl-CoA => TG(14:1(9Z)/20:5(5Z,8Z,11Z,14Z,17Z)/22:1(13Z)) + Coenzyme A; enzyme: diacylglycerol o-acyltransferase 1
DG(14:1(9Z)/20:5(5Z,8Z,11Z,14Z,17Z)/0:0) + Clupanodonyl CoA => TG(14:1(9Z)/20:5(5Z,8Z,11Z,14Z,17Z)/22:5(7Z,10Z,13Z,16Z,19Z)) + Coenzyme A; enzyme: diacylglycerol o-acyltransferase 1
DG(14:1(9Z)/22:0/0:0) + Erucoyl-CoA => TG(14:1(9Z)/22:0/22:1(13Z)) + Coenzyme A; enzyme: diacylglycerol o-acyltransferase 1
DG(14:1(9Z)/22:0/0:0) + Clupanodonyl CoA => TG(14:1(9Z)/22:0/22:5(7Z,10Z,13Z,16Z,19Z)) + Coenzyme A; enzyme: diacylglycerol o-acyltransferase 1
DG(14:1(9Z)/22:1(13Z)/0:0) + Erucoyl-CoA => TG(14:1(9Z)/22:1(13Z)/22:1(13Z)) + Coenzyme A; enzyme: diacylglycerol o-acyltransferase 1
DG(14:1(9Z)/22:1(13Z)/0:0) + Clupanodonyl CoA => TG(14:1(9Z)/22:1(13Z)/22:5(7Z,10Z,13Z,16Z,19Z)) + Coenzyme A; enzyme: diacylglycerol o-acyltransferase 1
DG(14:1(9Z)/22:2(13Z,16Z)/0:0) + Clupanodonyl CoA => TG(14:1(9Z)/22:2(13Z,16Z)/22:5(7Z,10Z,13Z,16Z,19Z)) + Coenzyme A; enzyme: diacylglycerol o-acyltransferase 1
DG(14:1(9Z)/22:4(7Z,10Z,13Z,16Z)/0:0) + Clupanodonyl CoA => TG(14:1(9Z)/22:4(7Z,10Z,13Z,16Z)/22:5(7Z,10Z,13Z,16Z,19Z)) + Coenzyme A; enzyme: diacylglycerol o-acyltransferase 1
DG(14:1(9Z)/22:5(4Z,7Z,10Z,13Z,16Z)/0:0) + Clupanodonyl CoA => TG(14:1(9Z)/22:5(4Z,7Z,10Z,13Z,16Z)/22:5(7Z,10Z,13Z,16Z,19Z)) + Coenzyme A; enzyme: diacylglycerol o-acyltransferase 1